Pathway figure: The complete molecular-level description of the DIF-1 biosynthetic pathway, consisting of StlB-mediated polyketide formation, ChlA-mediated dichlorination, and DmtA mediated O-methylation
Paper: A flavin-dependent halogenase catalyzes the chlorination step in the biosynthesis of Dictyostelium differentiation-inducing factor 1. Christopher S. Neumann, et al. Proc Natl Acad Sci U S A. 2010 Mar 30;107(13):5798-5803. PMC2851905, F6
